# Adenine Drug Metabolism Action Pathway (SMP0142636, PW144304)

Organism: Homo sapiens
Category: Drug Action

## Compounds and other labels in the diagram
Adenine